Curated chemical-gene interactions, Comparative Toxicogenomics Database (part 13 of 37)
Organism: Homo sapiens

- [NOG protein co-treated with the compound co-treated with dorsomorphin co-treated with 4-(5-benzo(1,3)dioxol-5-yl-4-pyridin-2-yl-1H-imidazol-2-yl)benzamide] results in increased expression of COL5A2 mRNA (PMID 27188386)
- [NOG protein co-treated with the compound co-treated with dorsomorphin co-treated with 4-(5-benzo(1,3)dioxol-5-yl-4-pyridin-2-yl-1H-imidazol-2-yl)benzamide] results in increased expression of COL5A3 mRNA (PMID 27188386)
- [NOG protein co-treated with the compound co-treated with dorsomorphin co-treated with 4-(5-benzo(1,3)dioxol-5-yl-4-pyridin-2-yl-1H-imidazol-2-yl)benzamide] results in increased expression of COL6A2 mRNA (PMID 27188386)
- [NOG protein co-treated with the compound co-treated with dorsomorphin co-treated with 4-(5-benzo(1,3)dioxol-5-yl-4-pyridin-2-yl-1H-imidazol-2-yl)benzamide] results in increased expression of COL6A3 mRNA (PMID 27188386)
- [NOG protein co-treated with the compound co-treated with dorsomorphin co-treated with 4-(5-benzo(1,3)dioxol-5-yl-4-pyridin-2-yl-1H-imidazol-2-yl)benzamide] results in increased expression of COL6A6 mRNA (PMID 27188386)
- [NOG protein co-treated with the compound co-treated with dorsomorphin co-treated with 4-(5-benzo(1,3)dioxol-5-yl-4-pyridin-2-yl-1H-imidazol-2-yl)benzamide] results in decreased expression of COL9A1 mRNA (PMID 27188386)
- [NOG protein co-treated with the compound co-treated with dorsomorphin co-treated with 4-(5-benzo(1,3)dioxol-5-yl-4-pyridin-2-yl-1H-imidazol-2-yl)benzamide] results in increased expression of COL9A2 mRNA (PMID 27188386)
- [NOG protein co-treated with the compound co-treated with dorsomorphin co-treated with 4-(5-benzo(1,3)dioxol-5-yl-4-pyridin-2-yl-1H-imidazol-2-yl)benzamide] results in increased expression of COLEC12 mRNA (PMID 27188386)
- [NOG protein co-treated with the compound co-treated with dorsomorphin co-treated with 4-(5-benzo(1,3)dioxol-5-yl-4-pyridin-2-yl-1H-imidazol-2-yl)benzamide] results in decreased expression of COLGALT2 mRNA (PMID 27188386)
- [Hydralazine co-treated with the compound] results in increased expression of COMMD1 mRNA (PMID 17183730)
- [NOG protein co-treated with the compound co-treated with dorsomorphin co-treated with 4-(5-benzo(1,3)dioxol-5-yl-4-pyridin-2-yl-1H-imidazol-2-yl)benzamide] results in increased expression of COMMD1 mRNA (PMID 27188386)
- [Hydralazine co-treated with the compound] results in increased expression of COMMD6 mRNA (PMID 17183730)
- [NOG protein co-treated with the compound co-treated with dorsomorphin co-treated with 4-(5-benzo(1,3)dioxol-5-yl-4-pyridin-2-yl-1H-imidazol-2-yl)benzamide] results in increased expression of COMMD9 mRNA (PMID 27188386)
- [NOG protein co-treated with the compound co-treated with dorsomorphin co-treated with 4-(5-benzo(1,3)dioxol-5-yl-4-pyridin-2-yl-1H-imidazol-2-yl)benzamide] results in increased expression of COMTD1 mRNA (PMID 27188386)
- [Hydralazine co-treated with the compound] results in increased expression of COPE mRNA (PMID 17183730)
- [Hydralazine co-treated with the compound] results in increased expression of COPS4 mRNA (PMID 17183730)
- [NOG protein co-treated with the compound co-treated with dorsomorphin co-treated with 4-(5-benzo(1,3)dioxol-5-yl-4-pyridin-2-yl-1H-imidazol-2-yl)benzamide] results in decreased expression of COQ2 mRNA (PMID 27188386)
- [Hydralazine co-treated with the compound] results in increased expression of COQ4 mRNA (PMID 17183730)
- [NOG protein co-treated with the compound co-treated with dorsomorphin co-treated with 4-(5-benzo(1,3)dioxol-5-yl-4-pyridin-2-yl-1H-imidazol-2-yl)benzamide] results in increased expression of CORO1A mRNA (PMID 27188386)
- [NOG protein co-treated with the compound co-treated with dorsomorphin co-treated with 4-(5-benzo(1,3)dioxol-5-yl-4-pyridin-2-yl-1H-imidazol-2-yl)benzamide] results in increased expression of CORO1C mRNA (PMID 27188386)
- [NOG protein co-treated with the compound co-treated with dorsomorphin co-treated with 4-(5-benzo(1,3)dioxol-5-yl-4-pyridin-2-yl-1H-imidazol-2-yl)benzamide] results in increased expression of CORO2A mRNA (PMID 27188386)
- [NOG protein co-treated with the compound co-treated with dorsomorphin co-treated with 4-(5-benzo(1,3)dioxol-5-yl-4-pyridin-2-yl-1H-imidazol-2-yl)benzamide] results in decreased expression of COX19 mRNA (PMID 27188386)
- [Hydralazine co-treated with the compound] results in increased expression of COX6B1 mRNA (PMID 17183730)
- [NOG protein co-treated with the compound co-treated with dorsomorphin co-treated with 4-(5-benzo(1,3)dioxol-5-yl-4-pyridin-2-yl-1H-imidazol-2-yl)benzamide] results in increased expression of COX7B mRNA (PMID 27188386)
- [Hydralazine co-treated with the compound] results in increased expression of COX7C mRNA (PMID 17183730)
- [NOG protein co-treated with the compound co-treated with dorsomorphin co-treated with 4-(5-benzo(1,3)dioxol-5-yl-4-pyridin-2-yl-1H-imidazol-2-yl)benzamide] results in increased expression of CPE mRNA (PMID 27188386)
- [NOG protein co-treated with the compound co-treated with dorsomorphin co-treated with 4-(5-benzo(1,3)dioxol-5-yl-4-pyridin-2-yl-1H-imidazol-2-yl)benzamide] results in increased expression of CPED1 mRNA (PMID 27188386)
- [NOG protein co-treated with the compound co-treated with dorsomorphin co-treated with 4-(5-benzo(1,3)dioxol-5-yl-4-pyridin-2-yl-1H-imidazol-2-yl)benzamide] results in increased expression of CPNE4 mRNA (PMID 27188386)
- [NOG protein co-treated with the compound co-treated with dorsomorphin co-treated with 4-(5-benzo(1,3)dioxol-5-yl-4-pyridin-2-yl-1H-imidazol-2-yl)benzamide] results in increased expression of CPNE8 mRNA (PMID 27188386)
- [NOG protein co-treated with the compound co-treated with dorsomorphin co-treated with 4-(5-benzo(1,3)dioxol-5-yl-4-pyridin-2-yl-1H-imidazol-2-yl)benzamide] results in increased expression of CPOX mRNA (PMID 27188386)
- CPS1 protein affects the susceptibility to the compound (PMID 1414247, 2974563)
- [NOG protein co-treated with the compound co-treated with dorsomorphin co-treated with 4-(5-benzo(1,3)dioxol-5-yl-4-pyridin-2-yl-1H-imidazol-2-yl)benzamide] results in decreased expression of CPSF6 mRNA (PMID 27188386)
- [NOG protein co-treated with the compound co-treated with dorsomorphin co-treated with 4-(5-benzo(1,3)dioxol-5-yl-4-pyridin-2-yl-1H-imidazol-2-yl)benzamide] results in increased expression of CPT1A mRNA (PMID 27188386)
- [NOG protein co-treated with the compound co-treated with dorsomorphin co-treated with 4-(5-benzo(1,3)dioxol-5-yl-4-pyridin-2-yl-1H-imidazol-2-yl)benzamide] results in increased expression of CPVL mRNA (PMID 27188386)
- [NOG protein co-treated with the compound co-treated with dorsomorphin co-treated with 4-(5-benzo(1,3)dioxol-5-yl-4-pyridin-2-yl-1H-imidazol-2-yl)benzamide] results in increased expression of CPXM2 mRNA (PMID 27188386)
- [NOG protein co-treated with the compound co-treated with dorsomorphin co-treated with 4-(5-benzo(1,3)dioxol-5-yl-4-pyridin-2-yl-1H-imidazol-2-yl)benzamide] results in increased expression of CR1L mRNA (PMID 27188386)
- [NOG protein co-treated with the compound co-treated with dorsomorphin co-treated with 4-(5-benzo(1,3)dioxol-5-yl-4-pyridin-2-yl-1H-imidazol-2-yl)benzamide] results in increased expression of CRABP1 mRNA (PMID 27188386)
- [NOG protein co-treated with the compound co-treated with dorsomorphin co-treated with 4-(5-benzo(1,3)dioxol-5-yl-4-pyridin-2-yl-1H-imidazol-2-yl)benzamide] results in increased expression of CRABP2 mRNA (PMID 27188386)
- [NOG protein co-treated with the compound co-treated with dorsomorphin co-treated with 4-(5-benzo(1,3)dioxol-5-yl-4-pyridin-2-yl-1H-imidazol-2-yl)benzamide] results in increased expression of CRB1 mRNA (PMID 27188386)
- [NOG protein co-treated with the compound co-treated with dorsomorphin co-treated with 4-(5-benzo(1,3)dioxol-5-yl-4-pyridin-2-yl-1H-imidazol-2-yl)benzamide] results in decreased expression of CRB2 mRNA (PMID 27188386)
- the compound promotes the reaction [CREB1 protein binds to XPC promoter] (PMID 21507255)
- [NOG protein co-treated with the compound co-treated with dorsomorphin co-treated with 4-(5-benzo(1,3)dioxol-5-yl-4-pyridin-2-yl-1H-imidazol-2-yl)benzamide] results in increased expression of CREB3L2 mRNA (PMID 27188386)
- [Hydralazine co-treated with the compound] results in increased expression of CREB5 mRNA (PMID 17183730)
- [NOG protein co-treated with the compound co-treated with dorsomorphin co-treated with 4-(5-benzo(1,3)dioxol-5-yl-4-pyridin-2-yl-1H-imidazol-2-yl)benzamide] results in decreased expression of CREBBP mRNA (PMID 27188386)
- [NOG protein co-treated with the compound co-treated with dorsomorphin co-treated with 4-(5-benzo(1,3)dioxol-5-yl-4-pyridin-2-yl-1H-imidazol-2-yl)benzamide] results in decreased expression of CREBRF mRNA (PMID 27188386)
- [NOG protein co-treated with the compound co-treated with dorsomorphin co-treated with 4-(5-benzo(1,3)dioxol-5-yl-4-pyridin-2-yl-1H-imidazol-2-yl)benzamide] results in increased expression of CREG1 mRNA (PMID 27188386)
- [NOG protein co-treated with the compound co-treated with dorsomorphin co-treated with 4-(5-benzo(1,3)dioxol-5-yl-4-pyridin-2-yl-1H-imidazol-2-yl)benzamide] results in increased expression of CRH mRNA (PMID 27188386)
- [NOG protein co-treated with the compound co-treated with dorsomorphin co-treated with 4-(5-benzo(1,3)dioxol-5-yl-4-pyridin-2-yl-1H-imidazol-2-yl)benzamide] results in increased expression of CRIM1 mRNA (PMID 27188386)
- [NOG protein co-treated with the compound co-treated with dorsomorphin co-treated with 4-(5-benzo(1,3)dioxol-5-yl-4-pyridin-2-yl-1H-imidazol-2-yl)benzamide] results in increased expression of CRIP1 mRNA (PMID 27188386)
- [NOG protein co-treated with the compound co-treated with dorsomorphin co-treated with 4-(5-benzo(1,3)dioxol-5-yl-4-pyridin-2-yl-1H-imidazol-2-yl)benzamide] results in increased expression of CRISPLD1 mRNA (PMID 27188386)
- [NOG protein co-treated with the compound co-treated with dorsomorphin co-treated with 4-(5-benzo(1,3)dioxol-5-yl-4-pyridin-2-yl-1H-imidazol-2-yl)benzamide] results in increased expression of CRISPLD2 mRNA (PMID 27188386)
- [Hydralazine co-treated with the compound] results in increased expression of CROP mRNA (PMID 17183730)
- [NOG protein co-treated with the compound co-treated with dorsomorphin co-treated with 4-(5-benzo(1,3)dioxol-5-yl-4-pyridin-2-yl-1H-imidazol-2-yl)benzamide] results in decreased expression of CRTAP mRNA (PMID 27188386)
- [NOG protein co-treated with the compound co-treated with dorsomorphin co-treated with 4-(5-benzo(1,3)dioxol-5-yl-4-pyridin-2-yl-1H-imidazol-2-yl)benzamide] results in increased expression of CRYAB mRNA (PMID 27188386)
- [NOG protein co-treated with the compound co-treated with dorsomorphin co-treated with 4-(5-benzo(1,3)dioxol-5-yl-4-pyridin-2-yl-1H-imidazol-2-yl)benzamide] results in decreased expression of CRYBA1 mRNA (PMID 27188386)
- [Hydralazine co-treated with the compound] results in increased expression of CRYBA4 mRNA (PMID 17183730)
- [NOG protein co-treated with the compound co-treated with dorsomorphin co-treated with 4-(5-benzo(1,3)dioxol-5-yl-4-pyridin-2-yl-1H-imidazol-2-yl)benzamide] results in decreased expression of CRYBA4 mRNA (PMID 27188386)
- [NOG protein co-treated with the compound co-treated with dorsomorphin co-treated with 4-(5-benzo(1,3)dioxol-5-yl-4-pyridin-2-yl-1H-imidazol-2-yl)benzamide] results in increased expression of CRYBG1 mRNA (PMID 27188386)
- [NOG protein co-treated with the compound co-treated with dorsomorphin co-treated with 4-(5-benzo(1,3)dioxol-5-yl-4-pyridin-2-yl-1H-imidazol-2-yl)benzamide] results in increased expression of CRYBG2 mRNA (PMID 27188386)
- [NOG protein co-treated with the compound co-treated with dorsomorphin co-treated with 4-(5-benzo(1,3)dioxol-5-yl-4-pyridin-2-yl-1H-imidazol-2-yl)benzamide] results in increased expression of CSF2RA mRNA (PMID 27188386)
- [NOG protein co-treated with the compound co-treated with dorsomorphin co-treated with 4-(5-benzo(1,3)dioxol-5-yl-4-pyridin-2-yl-1H-imidazol-2-yl)benzamide] results in increased expression of CSGALNACT1 mRNA (PMID 27188386)
- cobaltous chloride promotes the reaction [the compound promotes the reaction [Colforsin results in decreased expression of CSH1 mRNA]] (PMID 38296531)
- [the compound co-treated with Colforsin] results in decreased expression of CSH1 mRNA (PMID 38296531)
- [the compound co-treated with Colforsin] results in decreased expression of CSH1 protein (PMID 38296531)
- the compound promotes the reaction [Colforsin results in decreased expression of CSH1 mRNA] (PMID 38296531)
- [NOG protein co-treated with the compound co-treated with dorsomorphin co-treated with 4-(5-benzo(1,3)dioxol-5-yl-4-pyridin-2-yl-1H-imidazol-2-yl)benzamide] results in increased expression of CSH2 mRNA (PMID 27188386)
- [NOG protein co-treated with the compound co-treated with dorsomorphin co-treated with 4-(5-benzo(1,3)dioxol-5-yl-4-pyridin-2-yl-1H-imidazol-2-yl)benzamide] results in decreased expression of CSNK1A1 mRNA (PMID 27188386)
- [NOG protein co-treated with the compound co-treated with dorsomorphin co-treated with 4-(5-benzo(1,3)dioxol-5-yl-4-pyridin-2-yl-1H-imidazol-2-yl)benzamide] results in decreased expression of CSNK1E mRNA (PMID 27188386)
- [NOG protein co-treated with the compound co-treated with dorsomorphin co-treated with 4-(5-benzo(1,3)dioxol-5-yl-4-pyridin-2-yl-1H-imidazol-2-yl)benzamide] results in decreased expression of CSNK2A1 mRNA (PMID 27188386)
- [NOG protein co-treated with the compound co-treated with dorsomorphin co-treated with 4-(5-benzo(1,3)dioxol-5-yl-4-pyridin-2-yl-1H-imidazol-2-yl)benzamide] results in increased expression of CSPP1 mRNA (PMID 27188386)
- [NOG protein co-treated with the compound co-treated with dorsomorphin co-treated with 4-(5-benzo(1,3)dioxol-5-yl-4-pyridin-2-yl-1H-imidazol-2-yl)benzamide] results in increased expression of CSRP1 mRNA (PMID 27188386)
- [Hydralazine co-treated with the compound] results in increased expression of CST4 mRNA (PMID 17183730)
- [NOG protein co-treated with the compound co-treated with dorsomorphin co-treated with 4-(5-benzo(1,3)dioxol-5-yl-4-pyridin-2-yl-1H-imidazol-2-yl)benzamide] results in decreased expression of CSTF2T mRNA (PMID 27188386)
- the compound promotes the reaction [Decitabine results in decreased methylation of CTAG1B promoter] (PMID 19030781)
- the compound promotes the reaction [Decitabine results in increased expression of CTAG1B mRNA] (PMID 19030781)
- the compound promotes the reaction [Decitabine results in increased expression of CTAG1B protein] (PMID 19030781)
- [Hydralazine co-treated with the compound] results in decreased expression of CTCF mRNA (PMID 17183730)
- [NOG protein co-treated with the compound co-treated with dorsomorphin co-treated with 4-(5-benzo(1,3)dioxol-5-yl-4-pyridin-2-yl-1H-imidazol-2-yl)benzamide] results in increased expression of CTDSPL mRNA (PMID 27188386)
- [NOG protein co-treated with the compound co-treated with dorsomorphin co-treated with 4-(5-benzo(1,3)dioxol-5-yl-4-pyridin-2-yl-1H-imidazol-2-yl)benzamide] results in increased expression of CTHRC1 mRNA (PMID 27188386)
- [NOG protein co-treated with the compound co-treated with dorsomorphin co-treated with 4-(5-benzo(1,3)dioxol-5-yl-4-pyridin-2-yl-1H-imidazol-2-yl)benzamide] results in increased expression of CTNNB1 mRNA (PMID 27188386)
- [Hydralazine co-treated with the compound] results in increased expression of CTNND1 mRNA (PMID 17183730)
- [NOG protein co-treated with the compound co-treated with dorsomorphin co-treated with 4-(5-benzo(1,3)dioxol-5-yl-4-pyridin-2-yl-1H-imidazol-2-yl)benzamide] results in decreased expression of CTNND2 mRNA (PMID 27188386)
- [NOG protein co-treated with the compound co-treated with dorsomorphin co-treated with 4-(5-benzo(1,3)dioxol-5-yl-4-pyridin-2-yl-1H-imidazol-2-yl)benzamide] results in decreased expression of CTPS2 mRNA (PMID 27188386)
- [NOG protein co-treated with the compound co-treated with dorsomorphin co-treated with 4-(5-benzo(1,3)dioxol-5-yl-4-pyridin-2-yl-1H-imidazol-2-yl)benzamide] results in increased expression of CTSC mRNA (PMID 27188386)
- [NOG protein co-treated with the compound co-treated with dorsomorphin co-treated with 4-(5-benzo(1,3)dioxol-5-yl-4-pyridin-2-yl-1H-imidazol-2-yl)benzamide] results in increased expression of CTSH mRNA (PMID 27188386)
- [Hydralazine co-treated with the compound] results in increased expression of CTSK mRNA (PMID 17183730)
- [NOG protein co-treated with the compound co-treated with dorsomorphin co-treated with 4-(5-benzo(1,3)dioxol-5-yl-4-pyridin-2-yl-1H-imidazol-2-yl)benzamide] results in increased expression of CTSL mRNA (PMID 27188386)
- [NOG protein co-treated with the compound co-treated with dorsomorphin co-treated with 4-(5-benzo(1,3)dioxol-5-yl-4-pyridin-2-yl-1H-imidazol-2-yl)benzamide] results in increased expression of CTSLP8 mRNA (PMID 27188386)
- [NOG protein co-treated with the compound co-treated with dorsomorphin co-treated with 4-(5-benzo(1,3)dioxol-5-yl-4-pyridin-2-yl-1H-imidazol-2-yl)benzamide] results in decreased expression of CTSO mRNA (PMID 27188386)
- [NOG protein co-treated with the compound co-treated with dorsomorphin co-treated with 4-(5-benzo(1,3)dioxol-5-yl-4-pyridin-2-yl-1H-imidazol-2-yl)benzamide] results in increased expression of CTSV mRNA (PMID 27188386)
- [Hydralazine co-treated with the compound] results in increased expression of CUEDC2 mRNA (PMID 17183730)
- [Hydralazine co-treated with the compound] results in increased expression of CUL1 mRNA (PMID 17183730)
- [NOG protein co-treated with the compound co-treated with dorsomorphin co-treated with 4-(5-benzo(1,3)dioxol-5-yl-4-pyridin-2-yl-1H-imidazol-2-yl)benzamide] results in decreased expression of CUL3 mRNA (PMID 27188386)
- [NOG protein co-treated with the compound co-treated with dorsomorphin co-treated with 4-(5-benzo(1,3)dioxol-5-yl-4-pyridin-2-yl-1H-imidazol-2-yl)benzamide] results in decreased expression of CUX2 mRNA (PMID 27188386)
- [NOG protein co-treated with the compound co-treated with dorsomorphin co-treated with 4-(5-benzo(1,3)dioxol-5-yl-4-pyridin-2-yl-1H-imidazol-2-yl)benzamide] results in increased expression of CUZD1 mRNA (PMID 27188386)
- [NOG protein co-treated with the compound co-treated with dorsomorphin co-treated with 4-(5-benzo(1,3)dioxol-5-yl-4-pyridin-2-yl-1H-imidazol-2-yl)benzamide] results in decreased expression of CWC22 mRNA (PMID 27188386)
- [NOG protein co-treated with the compound co-treated with dorsomorphin co-treated with 4-(5-benzo(1,3)dioxol-5-yl-4-pyridin-2-yl-1H-imidazol-2-yl)benzamide] results in increased expression of CXCL12 mRNA (PMID 27188386)
- [NOG protein co-treated with the compound co-treated with dorsomorphin co-treated with 4-(5-benzo(1,3)dioxol-5-yl-4-pyridin-2-yl-1H-imidazol-2-yl)benzamide] results in increased expression of CXCL14 mRNA (PMID 27188386)
- [NOG protein co-treated with the compound co-treated with dorsomorphin co-treated with 4-(5-benzo(1,3)dioxol-5-yl-4-pyridin-2-yl-1H-imidazol-2-yl)benzamide] results in increased expression of CXCL5 mRNA (PMID 27188386)
- [NOG protein co-treated with the compound co-treated with dorsomorphin co-treated with 4-(5-benzo(1,3)dioxol-5-yl-4-pyridin-2-yl-1H-imidazol-2-yl)benzamide] results in increased expression of CXCL6 mRNA (PMID 27188386)
- [NOG protein co-treated with the compound co-treated with dorsomorphin co-treated with 4-(5-benzo(1,3)dioxol-5-yl-4-pyridin-2-yl-1H-imidazol-2-yl)benzamide] results in decreased expression of CXCR4 mRNA (PMID 27188386)
- [NOG protein co-treated with the compound co-treated with dorsomorphin co-treated with 4-(5-benzo(1,3)dioxol-5-yl-4-pyridin-2-yl-1H-imidazol-2-yl)benzamide] results in increased expression of CXXC5 mRNA (PMID 27188386)
- [NOG protein co-treated with the compound co-treated with dorsomorphin co-treated with 4-(5-benzo(1,3)dioxol-5-yl-4-pyridin-2-yl-1H-imidazol-2-yl)benzamide] results in increased expression of CYB561 mRNA (PMID 27188386)
- [NOG protein co-treated with the compound co-treated with dorsomorphin co-treated with 4-(5-benzo(1,3)dioxol-5-yl-4-pyridin-2-yl-1H-imidazol-2-yl)benzamide] results in increased expression of CYB5A mRNA (PMID 27188386)
- [Hydralazine co-treated with the compound] results in increased expression of CYB5R1 mRNA (PMID 17183730)
- [Hydralazine co-treated with the compound] results in increased expression of CYB5R3 mRNA (PMID 17183730)
- [NOG protein co-treated with the compound co-treated with dorsomorphin co-treated with 4-(5-benzo(1,3)dioxol-5-yl-4-pyridin-2-yl-1H-imidazol-2-yl)benzamide] results in increased expression of CYB5R4 mRNA (PMID 27188386)
- [NOG protein co-treated with the compound co-treated with dorsomorphin co-treated with 4-(5-benzo(1,3)dioxol-5-yl-4-pyridin-2-yl-1H-imidazol-2-yl)benzamide] results in increased expression of CYBRD1 mRNA (PMID 27188386)
- [NOG protein co-treated with the compound co-treated with dorsomorphin co-treated with 4-(5-benzo(1,3)dioxol-5-yl-4-pyridin-2-yl-1H-imidazol-2-yl)benzamide] results in increased expression of CYCS mRNA (PMID 27188386)
- [Hydralazine co-treated with the compound] results in increased expression of CYFIP2 mRNA (PMID 17183730)
- [NOG protein co-treated with the compound co-treated with dorsomorphin co-treated with 4-(5-benzo(1,3)dioxol-5-yl-4-pyridin-2-yl-1H-imidazol-2-yl)benzamide] results in increased expression of CYGB mRNA (PMID 27188386)
- [NOG protein co-treated with the compound co-treated with dorsomorphin co-treated with 4-(5-benzo(1,3)dioxol-5-yl-4-pyridin-2-yl-1H-imidazol-2-yl)benzamide] results in increased expression of CYLD mRNA (PMID 27188386)
- the compound affects the reaction [Colforsin affects the expression of CYP11A1 mRNA] (PMID 20726872)
- the compound inhibits the reaction [Colforsin results in increased expression of CYP17A1 mRNA] (PMID 20726872)
- Phenobarbital promotes the reaction [the compound results in decreased activity of CYP19A1 protein] (PMID 17959350)
- the compound inhibits the reaction [Colforsin results in increased activity of CYP19A1 protein] (PMID 20726872)
- the compound inhibits the reaction [Colforsin results in increased expression of CYP19A1 mRNA] (PMID 20726872)
- [NOG protein co-treated with the compound co-treated with dorsomorphin co-treated with 4-(5-benzo(1,3)dioxol-5-yl-4-pyridin-2-yl-1H-imidazol-2-yl)benzamide] results in increased expression of CYP1A1 mRNA (PMID 27188386)
- the compound affects the reaction [Colforsin affects the expression of CYP1A1 mRNA] (PMID 20726872)
- the compound promotes the reaction [Tetrachlorodibenzodioxin results in increased expression of CYP1A1 mRNA] (PMID 21115105)
- [NOG protein co-treated with the compound co-treated with dorsomorphin co-treated with 4-(5-benzo(1,3)dioxol-5-yl-4-pyridin-2-yl-1H-imidazol-2-yl)benzamide] results in increased expression of CYP1B1 mRNA (PMID 27188386)
- the compound inhibits the reaction [Colforsin results in increased expression of CYP21A2 mRNA] (PMID 20726872)
- trichostatin A promotes the reaction [the compound promotes the reaction [Calcitriol results in increased expression of CYP24A1 mRNA]] (PMID 21115105)
- [the compound co-treated with NR1I2 protein] results in increased expression of CYP24A1 mRNA (PMID 21115105)
- [the compound co-treated with VDR protein] results in increased expression of CYP24A1 mRNA (PMID 21115105)
- the compound promotes the reaction [[Calcitriol co-treated with VDR protein] results in increased expression of CYP24A1 mRNA] (PMID 21115105)
- the compound promotes the reaction [Calcitriol results in increased expression of CYP24A1 mRNA] (PMID 21115105)
- [NOG protein co-treated with the compound co-treated with dorsomorphin co-treated with 4-(5-benzo(1,3)dioxol-5-yl-4-pyridin-2-yl-1H-imidazol-2-yl)benzamide] results in increased expression of CYP26A1 mRNA (PMID 27188386)
- [NOG protein co-treated with the compound co-treated with dorsomorphin co-treated with 4-(5-benzo(1,3)dioxol-5-yl-4-pyridin-2-yl-1H-imidazol-2-yl)benzamide] results in decreased expression of CYP27C1 mRNA (PMID 27188386)
- CYP2A6 protein results in increased metabolism of the compound (PMID 12487152, 16945988)
- [Hydralazine co-treated with the compound] results in increased expression of CYP2A7 mRNA (PMID 17183730)
- CYP2B6 protein results in increased metabolism of the compound (PMID 16945988)
- CYP2B6 protein results in increased susceptibility to the compound (PMID 28762043)
- CYP2C19 protein results in increased susceptibility to the compound (PMID 28762043)
- CYP2C9 polymorphism results in increased susceptibility to the compound (PMID 20398172)
- CYP2C9 protein results in increased metabolism of the compound (PMID 16945988, 20602621)
- allyl sulfide inhibits the reaction [the compound results in increased expression of and results in increased activity of CYP2E1 protein] (PMID 33007364)
- allyl sulfide inhibits the reaction [the compound results in increased expression of CYP2E1 mRNA] (PMID 33007364)
- the compound results in increased expression of and results in increased activity of CYP2E1 protein (PMID 33007364)
- [NOG protein co-treated with the compound co-treated with dorsomorphin co-treated with 4-(5-benzo(1,3)dioxol-5-yl-4-pyridin-2-yl-1H-imidazol-2-yl)benzamide] results in increased expression of CYP39A1 mRNA (PMID 27188386)
- [NOG protein co-treated with the compound co-treated with dorsomorphin co-treated with 4-(5-benzo(1,3)dioxol-5-yl-4-pyridin-2-yl-1H-imidazol-2-yl)benzamide] results in increased expression of CYP46A1 mRNA (PMID 27188386)
- [NOG protein co-treated with the compound co-treated with dorsomorphin co-treated with 4-(5-benzo(1,3)dioxol-5-yl-4-pyridin-2-yl-1H-imidazol-2-yl)benzamide] results in decreased expression of CYP4V2 mRNA (PMID 27188386)
- [Hydralazine co-treated with the compound] results in increased expression of CYP4X1 mRNA (PMID 17183730)
- [NOG protein co-treated with the compound co-treated with dorsomorphin co-treated with 4-(5-benzo(1,3)dioxol-5-yl-4-pyridin-2-yl-1H-imidazol-2-yl)benzamide] results in increased expression of CYP4X1 mRNA (PMID 27188386)
- [Hydralazine co-treated with the compound] results in increased expression of CYP4Z1 mRNA (PMID 17183730)
- [NOG protein co-treated with the compound co-treated with dorsomorphin co-treated with 4-(5-benzo(1,3)dioxol-5-yl-4-pyridin-2-yl-1H-imidazol-2-yl)benzamide] results in increased expression of CYRIA mRNA (PMID 27188386)
- [NOG protein co-treated with the compound co-treated with dorsomorphin co-treated with 4-(5-benzo(1,3)dioxol-5-yl-4-pyridin-2-yl-1H-imidazol-2-yl)benzamide] results in decreased expression of CYTH2 mRNA (PMID 27188386)
- [NOG protein co-treated with the compound co-treated with dorsomorphin co-treated with 4-(5-benzo(1,3)dioxol-5-yl-4-pyridin-2-yl-1H-imidazol-2-yl)benzamide] results in increased expression of CYTL1 mRNA (PMID 27188386)
- [NOG protein co-treated with the compound co-treated with dorsomorphin co-treated with 4-(5-benzo(1,3)dioxol-5-yl-4-pyridin-2-yl-1H-imidazol-2-yl)benzamide] results in increased expression of DAAM2 mRNA (PMID 27188386)
- [NOG protein co-treated with the compound co-treated with dorsomorphin co-treated with 4-(5-benzo(1,3)dioxol-5-yl-4-pyridin-2-yl-1H-imidazol-2-yl)benzamide] results in increased expression of DACH2 mRNA (PMID 27188386)
- [NOG protein co-treated with the compound co-treated with dorsomorphin co-treated with 4-(5-benzo(1,3)dioxol-5-yl-4-pyridin-2-yl-1H-imidazol-2-yl)benzamide] results in increased expression of DACT1 mRNA (PMID 27188386)
- [Hydralazine co-treated with the compound] results in increased expression of DACT2 mRNA (PMID 17183730)
- [NOG protein co-treated with the compound co-treated with dorsomorphin co-treated with 4-(5-benzo(1,3)dioxol-5-yl-4-pyridin-2-yl-1H-imidazol-2-yl)benzamide] results in increased expression of DAG1 mRNA (PMID 27188386)
- [Hydralazine co-treated with the compound] results in increased expression of DANCR mRNA (PMID 17183730)
- [NOG protein co-treated with the compound co-treated with dorsomorphin co-treated with 4-(5-benzo(1,3)dioxol-5-yl-4-pyridin-2-yl-1H-imidazol-2-yl)benzamide] results in increased expression of DANCR mRNA (PMID 27188386)
- [NOG protein co-treated with the compound co-treated with dorsomorphin co-treated with 4-(5-benzo(1,3)dioxol-5-yl-4-pyridin-2-yl-1H-imidazol-2-yl)benzamide] results in decreased expression of DAPK2 mRNA (PMID 27188386)
- [NOG protein co-treated with the compound co-treated with dorsomorphin co-treated with 4-(5-benzo(1,3)dioxol-5-yl-4-pyridin-2-yl-1H-imidazol-2-yl)benzamide] results in decreased expression of DAZL mRNA (PMID 27188386)
- [Hydralazine co-treated with the compound] results in increased expression of DBF4B mRNA (PMID 17183730)
- [Hydralazine co-treated with the compound] results in increased expression of DBI mRNA (PMID 17183730)
- [NOG protein co-treated with the compound co-treated with dorsomorphin co-treated with 4-(5-benzo(1,3)dioxol-5-yl-4-pyridin-2-yl-1H-imidazol-2-yl)benzamide] results in increased expression of DCAF12L1 mRNA (PMID 27188386)
- [NOG protein co-treated with the compound co-treated with dorsomorphin co-treated with 4-(5-benzo(1,3)dioxol-5-yl-4-pyridin-2-yl-1H-imidazol-2-yl)benzamide] results in decreased expression of DCAF16 mRNA (PMID 27188386)
- [NOG protein co-treated with the compound co-treated with dorsomorphin co-treated with 4-(5-benzo(1,3)dioxol-5-yl-4-pyridin-2-yl-1H-imidazol-2-yl)benzamide] results in increased expression of DCAF4 mRNA (PMID 27188386)
- [Hydralazine co-treated with the compound] results in increased expression of DCAF8 mRNA (PMID 17183730)
- [NOG protein co-treated with the compound co-treated with dorsomorphin co-treated with 4-(5-benzo(1,3)dioxol-5-yl-4-pyridin-2-yl-1H-imidazol-2-yl)benzamide] results in decreased expression of DCAF8 mRNA (PMID 27188386)

Compound: Valproic Acid (MeSH D014635)
